# Annulus
Organism: Homo sapiens
Source: HPA subcellular, main location

Members (5):
1. BOLL, KRT39, SEPTIN4, SLC26A8, ZG16